EC 2.7.7.49: RNA-directed DNA polymerase (BRENDA) (part 2 of 10)
Reaction: a 2'-deoxyribonucleoside 5'-triphosphate + DNAn = diphosphate + DNAn+1
Inhibitors (-) in Human immunodeficiency virus 1: 3'-gluoro-5'-(2-valyloxypropanoyl)-2',3'-dideoxyguanosine [El Safadi 2007]; 355-BS [El Safadi 2007]; 4'E-d2-FA [El Safadi 2007]; 4-amino-5-fluoro-1-[(2R,5S)-2-(hydroxymethyl)-1,3-oxathiolan-5-yl]pyrimidin-2-one [El Safadi 2007]; Abacavir [El Safadi 2007, Anderson 2008a, Borras-Blasco 2008]; Amdoxovir [El Safadi 2007]; Apricitabine [El Safadi 2007]; d4T-Monophosphate [El Safadi 2007]; Delavirdine [El Safadi 2007, Nissley 2007, Borras-Blasco 2008]; Dioxolan Thymidine [El Safadi 2007]; efavirenz [El Safadi 2007, Nissley 2007, Held 2006, Arora 2008, Aquino-Garcia 2008, Anderson 2008a, Borras-Blasco 2008, Almerico 2008, Esposito 2011, Kennedy-Smith 2010, Cheng 2011]; Elvucitabine [El Safadi 2007]; Emtricitabine [El Safadi 2007, Anderson 2008a, Borras-Blasco 2008]; Etravirine [El Safadi 2007, Borras-Blasco 2008, Bauman 2008, Xu 2010]; lamivudine [El Safadi 2007, Aquino-Garcia 2008, Anderson 2008a, Xu 2010]; inhibitors of reverse transcriptase belong to two main classes acting by distinct mechanisms. Nucleoside inhibitors of reverse transcriptase lack a 3' hydroxyl group on their ribose or ribose mimic moiety and thus act as chain terminators. Non-nucleoside inhibitors of reverse transcriptase bind into a hydrophobic pocket close to the polymerase active site and inhibit the chemical step of the polymerization reaction [El Safadi 2007]; nevirapine [El Safadi 2007, Nissley 2007, Held 2006, Herschhorn 2007, Arora 2008, Aquino-Garcia 2008, Anderson 2008a, Borras-Blasco 2008, Almerico 2008, Lee 2008, Xu 2010]; Rilpivirine [El Safadi 2007, Bauman 2008]; Stampidine [El Safadi 2007]; stavudine [El Safadi 2007, Affandi 2008]; Tenofovir [El Safadi 2007, Boojamra 2008, Anderson 2008a, Borras-Blasco 2008, Xu 2010]; capravirine (HIV reverse transcriptase contains two distinct protein domains catalyzing DNA polymerase and RNase H activities. Inhibits 5'-RNA directed HIV RNase H activity of reverse transcriptase. Potency of RNase H inhibition correlats with the respective potencies of DNA polymerase inhibition) [Hang 2007]; efavirenz (HIV reverse transcriptase contains two distinct protein domains catalyzing DNA polymerase and RNase H activities. Inhibits 5'-RNA directed HIV RNase H activity of reverse transcriptase. Potency of RNase H inhibition correlats with the respective potencies of DNA polymerase inhibition) [Hang 2007]; GW8248 (HIV reverse transcriptase contains two distinct protein domains catalyzing DNA polymerase and RNase H activities. Inhibits 5'-RNA directed HIV RNase H activity of reverse transcriptase. Potency of RNase H inhibition correlats with the respective potencies of DNA polymerase inhibition) [Hang 2007]
Inhibitors (-) in Human immunodeficiency virus 1: nevirapine (HIV reverse transcriptase contains two distinct protein domains catalyzing DNA polymerase and RNase H activities. Inhibits 5'-RNA directed HIV RNase H activity of reverse transcriptase. Potency of RNase H inhibition correlats with the respective potencies of DNA polymerase inhibition) [Hang 2007]; TMC-125 (HIV reverse transcriptase contains two distinct protein domains catalyzing DNA polymerase and RNase H activities. Inhibits 5'-RNA directed HIV RNase H activity of reverse transcriptase. Potency of RNase H inhibition correlats with the respective potencies of DNA polymerase inhibition) [Hang 2007]; 3'-azido-2',3'-dideoxythymidine-5'-triphosphate [Nissley 2007]; 3'-dideoxythymidine triphosphate [Nissley 2007]; d4T-TP [Nissley 2007]; 2',3'-dideoxy-CTP [Held 2006]; azidothymidine triphosphate [Held 2006]; RNA aptamer (RNA aptamers suppress viral replication by cumulative inhibition of reverse transcriptase at every stage of genome replication) [Held 2006]; 2-amino-4-(3-benzoylphenyl)thiazole-5-carboxamide [Herschhorn 2007]; 2-amino-4-(3-bromo-4-chlorophenyl)thiazole-5-carboxamide [Herschhorn 2007]; 2-amino-4-(3-chlorophenyl)thiazole-5-carboxamide [Herschhorn 2007]; 2-amino-4-(3-iodophenyl)thiazole-5-carboxamide [Herschhorn 2007]; 2-amino-4-(3-phenylphenyl)thiazole-5-carboxamide [Herschhorn 2007]; 2-amino-4-phenylthiazole-5-carboxamide [Herschhorn 2007]; 3-(2-cyanoacetyl)phenyl diethyl phosphate [Herschhorn 2007]; 3-(3-chlorophenyl)-3-oxopropanenitrile [Herschhorn 2007]; 3-(3-iodophenyl)-3-oxopropanamide [Herschhorn 2007]; 3-benzoyl-3-oxopropanenitrile [Herschhorn 2007]; 3-phenyl-3-oxopropanenitrile [Herschhorn 2007]; 4-(3-benzoylphenyl)thiazole-5-carboxamide [Herschhorn 2007]; 4-(3-bromo-4-chlorophenyl)-1H-imidazole-5-carboxamide [Herschhorn 2007]; 4-(3-bromo-4-chlorophenyl)thiazole-5-carboxamide [Herschhorn 2007]; 4-(3-chlorophenyl)-1H-imidazole-5-carboxamide [Herschhorn 2007]; 4-(3-iodophenyl)-3-oxobutanenitrile [Herschhorn 2007]; 4-phenyl-1H-imidazole-5-carboxamide [Herschhorn 2007]; 4-phenylthiazole-5-carboxamide [Herschhorn 2007]; didanosine [Aquino-Garcia 2008, Anderson 2008a]; estavudine [Aquino-Garcia 2008]; zidovudine [Aquino-Garcia 2008, Anderson 2008a, Xu 2010]; 6,6-bieckol (selective inhibitor, 96.33% inhibition at 0.01 mM) [Artan 2008]; ([[(2R,5R)-5-(6-amino-7H-purin-7-yl)-2,5-dihydrofuran-2-yl]oxy]methyl)phosphonic acid [Boojamra 2008]; ([[(2R,5R)-5-(6-amino-7H-purin-7-yl)-4-fluoro-2,5-dihydrofuran-2-yl]oxy]methyl)phosphonic acid [Boojamra 2008]
Inhibitors (-) in Human immunodeficiency virus 1: ([[(2S,5S)-5-(6-amino-7H-purin-7-yl)-2,5-dihydrofuran-2-yl]oxy]methyl)phosphonic acid [Boojamra 2008]; GS-9148 (2'-Fd4AP) [Boojamra 2008]; 12-(deoxyadenosin-N1-yl)nevirapine [Antunes 2008]; 12-(deoxyadenosin-N6-yl)nevirapine [Antunes 2008]; 12-(deoxycytidin-N3-yl)nevirapine [Antunes 2008]; 12-(deoxyguanosin-O6-yl)nevirapine [Antunes 2008]; 12-hydroxy-nevirapine [Antunes 2008]; nevirapine (neviparine is 11-cyclopropyl-5,11-dihydro-4-methyl-6H-dipyrido[3,2-b:2',3'-e][1,4]diazepin-6-one) [Antunes 2008]; lopinavir [Anderson 2008a]; ritonavir [Anderson 2008a]; PNU-142721 [Almerico 2008]; TNK-651 [Almerico 2008]; heat shock perturbes owl monkey TRIMCyp and rhesus TRIM5alpha-mediated restriction of human immunodeficiency virus type 1 late reverse trans products and 2-long terminal repeat circles [Anderson 2008b]; TMC125 [Bauman 2008]; TMC278 (nonnucleoside reverse transcriptase inhibitor) [Bauman 2008]; 2-hydroxy-6-pentadecylbenzoic acid (isolated from the CH2Cl2 extracts of the sacrotestas of Ginkgo biloba) [Lee 2008]; 2-hydroxy-6-[(8Z)-pentadec-8-en-1-yl]benzoic acid (isolated from the CH2Cl2 extracts of the sacrotestas of Ginkgo biloba) [Lee 2008]; 2-[(10Z)-heptadec-10-en-1-yl]-6-hydroxybenzoic acid (isolated from the CH2Cl2 extracts of the sacrotestas of Ginkgo biloba) [Lee 2008]; 3-pentadecylphenol (isolated from the CH2Cl2 extracts of the sacrotestas of Ginkgo biloba) [Lee 2008]; 3-tridecylphenol (isolated from the CH2Cl2 extracts of the sacrotestas of Ginkgo biloba) [Lee 2008]; 3-[(10Z)-heptadec-10-en-1-yl]phenol (isolated from the CH2Cl2 extracts of the sacrotestas of Ginkgo biloba) [Lee 2008]; 3-[(8Z)-pentadec-8-en-1-yl]phenol (isolated from the CH2Cl2 extracts of the sacrotestas of Ginkgo biloba) [Lee 2008]; 5-tridecylbenzene-1,3-diol (isolated from the CH2Cl2 extracts of the sacrotestas of Ginkgo biloba) [Lee 2008]; 5-[(8Z)-pentadec-8-en-1-yl]benzene-1,3-diol (isolated from the CH2Cl2 extracts of the sacrotestas of Ginkgo biloba) [Lee 2008]; 1,2-bis(2-oxopropoxy)anthracene-9,10-dione [Esposito 2011]; 1,2-bis[(3-oxobutan-2-yl)oxy]anthracene-9,10-dione [Esposito 2011]; 2-[2-(4-bromophenyl)-2-oxoethoxy]-9,10-dioxo-9,10-dihydroanthracen-1-yl acetate [Esposito 2011]; 2-[2-(biphenyl-4-yl)-2-oxoethoxy]-9,10-dioxo-9,10-dihydroanthracen-1-yl acetate [Esposito 2011]; 9,10-dioxo-2-(2-oxo-2-phenylethoxy)-9,10-dihydroanthracen-1-yl acetate [Esposito 2011]; 9,10-dioxo-2-(2-oxopropoxy)-9,10-dihydroanthracen-1-yl acetate (noncompetitive inhibitor, KNA-53 inhibits the RNase H function and is inactive on the polymerase function of enzyme mutant Y181C) [Esposito 2011]
Inhibitors (-) in Human immunodeficiency virus 1: 9,10-dioxo-2-(prop-2-en-1-yloxy)-9,10-dihydroanthracen-1-yl acetate [Esposito 2011]; 9,10-dioxo-2-(prop-2-yn-1-yloxy)-9,10-dihydroanthracen-1-yl acetate [Esposito 2011]; 9,10-dioxo-2-[(2-oxopentan-3-yl)oxy]-9,10-dihydroanthracen-1-yl acetate [Esposito 2011]; 9,10-dioxo-2-[(3-oxobutan-2-yl)oxy]-9,10-dihydroanthracen-1-yl acetate [Esposito 2011]; 9,10-dioxo-9,10-dihydroanthracene-1,2-diyl diacetate [Esposito 2011]; 9,10-dioxo-9,10-dihydroanthracene-1,2-diyl dibenzoate (noncompetitive inhibitor) [Esposito 2011]; alizarin [Esposito 2011]; alizarine derivatives as dual inhibitors of the HIV-1 reverse transcriptase-associated DNA polymerase and RNase H activities effective also on the RNase H activity of non-nucleoside resistant reverse transcriptases, molecular docking and molecular dynamic simulation, overview [Esposito 2011]; PHP protein (a dimeric 16 kDa antifungal protein, isolated from the seeds of Peganum harmala by cationic exchange chromatography and gel filtration, inhibitor isoelectric point is about 8.4. Inhibits the viral polymerase to 69.1%. The protein has also inhibitory effect on cell proliferation and fungal growth, overview) [Ma 2013]; ((1s,3s)-3-(7-amino-2H-2,3,5,6-tetraazabenzo[cd]azulen-2-yl)cyclobutyl)methyl tetrahydrogen triphosphate [Kim 2012]; 2'-fluoro-N-cyclobutyladenosine triphosphate [Kim 2012]; N-cyclobutyladenosine analogues can act as substrates for incorporation by HIV-1 RT and be a potential scaffold for HIV inhibitors, cyclobutyl derivatives of 2-deoxyadenosine 5-triphosphate as inhibitors of HIV-1 reverse transcriptase, overview [Kim 2012]; N-cyclobutyladenosine triphosphate [Kim 2012]; N-cyclobutyladenosine-phosphonyl diphosphate [Kim 2012]; tenofovir diphosphate [Kim 2012, Xu 2010]; (R)-9-(2-phosphonomethoxypropyl)adenine [Agarwal 2012]; 1,10-di-2',3'-dideoxy-3'-thiacytidine-decanoate [Agarwal 2012]; 1,10-di-3'-azido-2',3'-dideoxythymidine-decanoate [Agarwal 2012]; 1,10-di-3'-fluoro-2',3'-dideoxythymidine-decanoate [Agarwal 2012]; 1,12-di-2',3'-dideoxy-3'-thiacytidine-dodecanoate [Agarwal 2012]; 1,12-di-3'-azido-2',3'-dideoxythymidine-dodecanoate [Agarwal 2012]; 1,12-di-3'-fluoro-2',3'-dideoxythymidine-dodecanoate [Agarwal 2012]; 1,14-di-2',3'-dideoxy-3'-thiacytidine-tetradecanoate [Agarwal 2012]; 1,14-di-3'-azido-2',3'-dideoxythymidine-tetradecanoate [Agarwal 2012]; 1,14-di-3'-fluoro-2',3'-dideoxythymidine-tetradecanoate [Agarwal 2012]; 1,4-di-2',3'-dideoxy-3'-thiacytidine-succinate [Agarwal 2012]
Inhibitors (-) in Human immunodeficiency virus 1: 2',3'-didehydro-2',3'-dideoxythymidine [Agarwal 2012]; 2',3'-dideoxy-3'-thiacytidine [Agarwal 2012]; 2',3'-dideoxy-5-fluoro-3'-thiacytidine [Agarwal 2012]; 3'-azido-2',3'-dideoxythymidine [Agarwal 2012]; 3'-fluoro-2',3'-dideoxythymidine [Agarwal 2012]; inhibitor structure-activity relationships, overview [Agarwal 2012]; 4'-ethynyl-2-fluoro-2'-deoxyadenosine (a translocation defective RT inhibitor, able to inhibit both WT and multi-drug resistant strains of HIV several orders of magnitude, modeling of the ternary complex of HIV-1 RT/DNA/inhibitor, overview. The 4'-ethynyl group is stabilized in a hydrophobic pocket formed by enzyme residues Ala114, Tyr115, Phe160, Met184, and the aliphatic segment of Asp185) [Kirby 2011]; nucleoside reverse transcriptase inhibitors mimic the natural dNTP substrate of the enzyme and bind to the 3'-primer terminus in the polymerase active site acting as chain terminators. A lack of a 3'-OH group promotes effective chain termination, but it also imparts a negative effect on the potency of the NRTI, including a diminished binding affinity for the RT target and decreased ability to be activated by cellular kinases. nucleoside reverse transcriptase inhibitors with 4'-substitutions and a 3'-OH are very effective at inhibiting both wild-type and multi-drug resistant strains of HIV, structure-function analysis, overview [Kirby 2011]; 3'-deoxyadenosine (inhibits HIV-1 proviral DNA synthesis in human macrophages more efficiently than in CD4+ T cells) [Kennedy 2010]; ribonucleoside chain terminators may be a class of anti-HIV-1 agents specifically targeting viral macrophage infection [Kennedy 2010]; 3-([3-bromo-2-oxo-5-[(pyridin-3-yloxy)methyl]-1,2-dihydropyridin-4-yl]oxy)-5-chlorobenzonitrile [Kennedy-Smith 2010, Cheng 2011]; 3-([3-bromo-2-oxo-5-[(pyridin-4-yloxy)methyl]-1,2-dihydropyridin-4-yl]oxy)-5-chlorobenzonitrile [Kennedy-Smith 2010]; 3-([3-bromo-5-fluoro-2-oxo-6-[2-(pyridin-4-yl)ethyl]-1,2-dihydropyridin-4-yl]oxy)-5-chlorobenzonitrile [Kennedy-Smith 2010]; 3-([3-bromo-6-[2-(3-chlorophenyl)ethyl]-5-fluoro-2-oxo-1,2-dihydropyridin-4-yl]oxy)-5-chlorobenzonitrile [Kennedy-Smith 2010]; 3-([6-[2-(1,3-benzoxazol-2-yl)ethyl]-3-chloro-2-oxo-1,2-dihydropyridin-4-yl]oxy)-5-chlorobenzonitrile [Kennedy-Smith 2010]; 3-chloro-5-([3-chloro-2-oxo-6-[2-(pyridin-2-yl)ethyl]-1,2-dihydropyridin-4-yl]oxy)benzonitrile [Kennedy-Smith 2010]; 3-chloro-5-([3-chloro-2-oxo-6-[2-(pyridin-3-yl)ethyl]-1,2-dihydropyridin-4-yl]oxy)benzonitrile [Kennedy-Smith 2010]
Inhibitors (-) in Human immunodeficiency virus 1: 3-chloro-5-([3-chloro-2-oxo-6-[2-(pyridin-4-yl)ethyl]-1,2-dihydropyridin-4-yl]oxy)benzonitrile [Kennedy-Smith 2010]; 3-chloro-5-([3-chloro-6-methyl-2-oxo-5-[2-(pyridin-3-yl)ethyl]-1,2-dihydropyridin-4-yl]oxy)benzonitrile [Kennedy-Smith 2010]; 3-chloro-5-([3-chloro-6-[2-(3,4-dihydroisoquinolin-2(1H)-yl)-2-oxoethyl]-5-fluoro-2-oxo-1,2-dihydropyridin-4-yl]oxy)benzonitrile [Kennedy-Smith 2010]; 3-chloro-5-([3-chloro-6-[2-(3-chlorophenyl)ethyl]-2-oxo-1,2-dihydropyridin-4-yl]oxy)benzonitrile [Kennedy-Smith 2010]; 3-chloro-5-([6-[2-(3,4-dihydroisoquinolin-2(1H)-yl)-2-oxoethyl]-3-(dimethylamino)-5-fluoro-2-oxo-1,2-dihydropyridin-4-yl]oxy)benzonitrile [Kennedy-Smith 2010]; 3-chloro-5-[[3-chloro-2-oxo-6-(2-phenylethyl)-1,2-dihydropyridin-4-yl]oxy]benzonitrile [Kennedy-Smith 2010]; 3-chloro-5-[[3-chloro-5-fluoro-2-oxo-6-(2-phenylethyl)-1,2-dihydropyridin-4-yl]oxy]benzonitrile [Kennedy-Smith 2010]; 3-chloro-5-[[3-chloro-6-methyl-2-oxo-5-(phenoxymethyl)-1,2-dihydropyridin-4-yl]oxy]benzonitrile [Kennedy-Smith 2010]; 3-[(5-benzyl-3-bromo-2-oxo-1,2-dihydropyridin-4-yl)oxy]-5-chlorobenzonitrile [Kennedy-Smith 2010]; 3-[(5-benzyl-3-bromo-6-methyl-2-oxo-1,2-dihydropyridin-4-yl)oxy]-5-chlorobenzonitrile [Kennedy-Smith 2010]; 3-[6-bromo-3-[2-(3,4-dihydroisoquinolin-2(1H)-yl)-2-oxoethyl]-2-fluorophenoxy]-5-chlorobenzonitrile [Kennedy-Smith 2010]; 3-[[3-bromo-2-oxo-5-(pyridin-4-ylmethoxy)-1,2-dihydropyridin-4-yl]oxy]-5-chlorobenzonitrile [Kennedy-Smith 2010]; synthesis and inhibitory potencies of pyridone diaryl ether non-nucleoside inhibitors of HIV-1 reverse transcriptase, structure-based drug design, overview [Kennedy-Smith 2010]; (2-amino-5-chlorophenyl)(2-chlorophenyl)methanone [Cheng 2011]; (2-amino-5-chlorophenyl)(2-fluorophenyl)methanone [Cheng 2011]; (2-amino-5-chlorophenyl)(phenyl)methanone [Cheng 2011]; (4S)-6-chloro-4-(cyclopropylethynyl)-4-(trifluoromethyl)-3,4-dihydroquinazolin-2(1H)-one [Cheng 2011]; 2,4,6-trichloroquinoline [Cheng 2011]; 3-(3-methylbut-2-en-1-yl)-4-[(3-methylbut-2-en-1-yl)oxy]quinolin-2(1H)-one [Cheng 2011]; 4-chloroaniline [Cheng 2011]; 4-[(3,5-dimethylphenyl)sulfanyl]quinolin-2(1H)-one [Cheng 2011]; 6-chloro-1-(2,6-dichlorobenzyl)-1,3-dihydro-2H-benzimidazol-2-one [Cheng 2011]; 6-chloro-4-(2-fluorophenyl)quinolin-2(1H)-one [Cheng 2011]; 6-chloro-4-(3,5-dimethylphenoxy)quinolin-2(1H)-one [Cheng 2011]; 6-chloro-4-(phenylsulfanyl)quinolin-2(1H)-one [Cheng 2011]; 6-chloro-4-(phenylsulfinyl)quinolin-2(1H)-one [Cheng 2011]
Inhibitors (-) in Human immunodeficiency virus 1: 6-chloro-4-(phenylsulfonyl)quinolin-2(1H)-one [Cheng 2011]; 6-chloro-4-phenoxyquinolin-2(1H)-one [Cheng 2011]; 6-chloro-4-phenylquinolin-2(1H)-one [Cheng 2011]; 6-chloro-4-[(3,5-dimethylphenyl)sulfanyl]quinolin-2(1H)-one [Cheng 2011]; 6-chloro-4-[(3,5-dimethylphenyl)sulfinyl]quinolin-2(1H)-one [Cheng 2011]; 6-chloro-4-[(3,5-dimethylphenyl)sulfonyl]-3,4-dihydroquinoxalin-2(1H)-one [Cheng 2011]; 6-chloro-4-[(3,5-dimethylphenyl)sulfonyl]quinolin-2(1H)-one [Cheng 2011]; synthesis and inhibitory activities of quinolin-2-one alkaloid derivatives against HIV-1 reverse transcriptase, molecular docking study, overview [Cheng 2011]; N-(4-chlorophenyl)acetamide [Cheng 2011]; propan-2-yl 7-methoxy-2-[(methylsulfanyl)methyl]-3-thioxo-3,4-dihydroquinoxaline-1(2H)-carboxylate [Cheng 2011]; 2-amino-3'-azido-2',3'-dideoxy-N,N-dimethyladenosine 5'-triphosphate [Herman 2012]; 3'-azido-2',3'-dideoxy-2,6-diaminopurine-beta-D-ribofuranosyl 5'-triphosphate [Herman 2012]; 3'-azido-2',3'-dideoxy-2-amino-6-chloropurine-beta-D-ribofuranosyl 5'-triphosphate [Herman 2012]; 3'-azido-2',3'-dideoxy-2-amino-6-methoxypurine-beta-D-ribofuranosyl 5'-triphosphate [Herman 2012]; 3'-azido-2',3'-dideoxy-2-amino-6-N-allylaminopurine-beta-D-ribofuranosyl 5'-triphosphate [Herman 2012]; 3'-azido-2',3'-dideoxyadenosine triphosphate [Herman 2012]; 3'-azido-2',3'-dideoxyguanosine triphosphate [Herman 2012]; EC50 values, molecular modeling, overview [Herman 2012]; zidovudine triphosphate [Herman 2012]; (4S)-6-chloro-4-(cyclopropylethynyl)-4-(trifluoromethyl)-1,4-dihydro-2H-3,1-benzoxazin-2-one [Xu 2010]; comparison of inhibitor susceptibilities of HIV-1 subtype B and subtype C recombinant reverse transcriptases, overview; comparison of inhibitor susceptibilities of HIV-1 subtype B and subtype C recombinant reverse transcriptases, overview; comparison of inhibitor susceptibilities of HIV-1 subtype B and subtype C recombinant reverse transcriptases, overview [Xu 2010]; efavirenz (efavirenz actually stimulates wild type RNase H binding and catalytic functions, stimulating both 3' and 5'-directed RNase H activity. Efavirenz specifically promotes binding of the reverse transcriptase to RNase H substrates) [Muchiri 2013]; 4-[6-(4-methylpiperazin-1-yl)pyridin-3-yl]-1-(3-methoxypropyl)-8-(1-methyl-1H-pyrazol-4-yl)-2,5-dihydro-1H-indeno[1,2-d]pyrimidine (inhibits HIV-1 reverse transcriptase in a primer extension assay but has no measurable activity against human DNA polymerase gamma at 0.01 mM. It potently inhibits HIV-1 replication in vitro with 1.5 nM 50% effective concentration. The antiviral potency is unaffected by the presence of nonnucleotide RT inhibitor mutations L100I, K103N/Y181C, V106A, or Y188L. Viruses encoding K65R are hypersusceptible to inhibition by the compound, and it retains full activity against viruses encoding M184V. A recombinant virus encoding the RT W153L is highly resistant) [Rajotte 2013]
Inhibitors (-) in Human immunodeficiency virus 1: 2,7-dihydroxy-2,4,6-cyclo-heptatrien-1-one (beta-thujaplicinol analogue. Compound has no effect on polymerase-dependent RNase H cleavages but significantly affects the rates of polymerase-independent RNase H cleavages. In a model, the compoouind binds to the RNase H active site after the primary polymerase-dependent RNase H cleavage has occurred and stabilizes the 3'-end of the DNA primer in the polymerase active site thus blocking the enzyme's ability to carry out the polymerase-independent cleavages) [Herman 2013]; efavirenz (Compound has no effect on polymerase-dependent RNase H cleavages but significantly affects the rates of polymerase-independent RNase H cleavages. Efavirenz destabilizes the 3'-end of the DNA primer in the DNA polymerase active site and promotes RT-mediated polymerase-independent cleavages) [Herman 2013]; 6-([2-[(4-cyanophenyl)amino]pyrimidin-4-yl]amino)-5,7-dimethylnaphthalene-2-carbonitrile (compound has potency below 10 nM towards wild-type HIV-1 and viral variants containing the clinically important Y181C and K103N/Y181C mutations, greater activity than efavirenz particularly towards the K103N-bearing variant, normal cytotoxicity, and solubility) [Lee 2015]; 6-([4-[(4-cyanophenyl)amino]-1,3,5-triazin-2-yl]amino)-5,7-dimethylnaphthalene-2-carbonitrile (compound has potency below 10 nM towards wild-type HIV-1 and viral variants containing the clinically important Y181C and K103N/Y181C mutations, greater activity than efavirenz particularly towards the K103N-bearing variant, normal cytotoxicity, and solubility) [Lee 2015]; emetine (plant alkaloid isolated from Psychotria ipecacuanha. Reverse transcriptase is blocked in the presence of emetine both both in in vitro reactions with isolated enzyme and intravirion, reaching 80% of reduction in HIV-1 infection, with low cytotoxic effect. Emetine also blocks HIV-1 infection of reverse transcriptase M184V mutants) [Chaves Valadao 2015]; 1-benzyl-4-(2,6-difluorophenyl)-7,7-dimethyl-5-oxo-5,6,7,8-tetrahydro-1H-pyrrolo[2,3-b]quinoline-3-carbonitrile [Stanton 2016]; 1-benzyl-4-(2,6-dimethylphenyl)-7,7-dimethyl-5-oxo-5,6,7,8-tetrahydro-1H-pyrrolo[2,3-b]quinoline-3-carbonitrile [Stanton 2016]; 1-benzyl-4-(3-chlorophenyl)-7,7-dimethyl-5-oxo-5,6,7,8-tetrahydro-1H-pyrrolo[2,3-b]quinoline-3-carbonitrile [Stanton 2016]; 1-benzyl-4-(4-fluorophenyl)-7,7-dimethyl-5-oxo-5,6,7,8-tetrahydro-1H-pyrrolo[2,3-b]quinoline-3-carbonitrile [Stanton 2016]; 1-benzyl-7,7-dimethyl-4-(4-nitrophenyl)-5-oxo-5,6,7,8-tetrahydro-1H-pyrrolo[2,3-b]quinoline-3-carbonitrile [Stanton 2016]
Inhibitors (-) in Human immunodeficiency virus 1: 1-benzyl-7,7-dimethyl-5-oxo-4-phenyl-5,6,7,8-tetrahydro-1H-pyrrolo[2,3-b]quinoline-3-carbonitrile [Stanton 2016]; 1-benzyl-7,7-dimethyl-5-oxo-5,6,7,8-tetrahydro-1H-pyrrolo[2,3-b]quinoline-3-carbonitrile [Stanton 2016]; 1-butyl-4-[2-fluoro-4-(trifluoromethyl)phenyl]-5-oxo-1,5-dihydroindeno[1,2-b]pyrrolo[3,2-e]pyridine-3-carbonitrile [Stanton 2016]; 1-tert-butyl-5-formyl-2,3-dihydro-1H-pyrrolo[2,3-b]pyridine-3-carbonitrile [Stanton 2016]; 2-acetyl-4-[4-(dimethylamino)phenyl]indeno[1,2-b]pyrrolo[3,2-e]pyridin-5(1H)-one [Stanton 2016]; efavirenz (antiviral potency, EC50: 0.000001 mM) [Stanton 2016]; nevirapine (antiviral potency, EC50: 0.00004 mM) [Stanton 2016]; 3,5-dimethyl-4-[[2-([(3R)-1-[(pyridin-4-yl)methyl]pyrrolidin-3-yl]amino)thieno[3,2-d]pyrimidin-4-yl]oxy]benzonitrile (exceptionally potent against a wide range of HIV-1 strains carrying single NNRTI-resistant mutations) [Kang 2019]; 3,5-dimethyl-4-[[2-([(3S)-1-[(pyridin-4-yl)methyl]pyrrolidin-3-yl]amino)thieno[3,2-d]pyrimidin-4-yl]oxy]benzonitrile [Kang 2019]; 3,5-dimethyl-4-[[2-([1-[(4-nitrophenyl)methyl]-1,2,3,4-tetrahydropyridin-4-yl]amino)-5,7-dihydrothieno[3,4-d]pyrimidin-4-yl]oxy]benzonitrile [Kang 2019]; 3,5-dimethyl-4-[[2-([1-[(4-nitrophenyl)methyl]piperidin-4-yl]amino)-5,7-dihydrofuro[3,4-d]pyrimidin-4-yl]oxy]benzonitrile [Kang 2019]; 3,5-dimethyl-4-[[2-([1-[(4-nitrophenyl)methyl]piperidin-4-yl]amino)-6,7-dihydro-5H-cyclopenta[d]pyrimidin-4-yl]oxy]benzonitrile [Kang 2019]; 3,5-dimethyl-4-[[2-([1-[(4-nitrophenyl)methyl]piperidin-4-yl]amino)-6,7-dihydrothieno[3,2-d]pyrimidin-4-yl]oxy]benzonitrile [Kang 2019]; 3,5-dimethyl-4-[[2-([1-[(4-nitrophenyl)methyl]piperidin-4-yl]amino)-7,8-dihydro-6H-thiopyrano[3,2-d]pyrimidin-4-yl]oxy]benzonitrile [Kang 2019]; 3,5-dimethyl-4-[[2-([1-[(pyridin-4-yl)methyl]azepan-4-yl]amino)thieno[3,2-d]pyrimidin-4-yl]oxy]benzonitrile [Kang 2019]; 3,5-dimethyl-4-[[2-([1-[(pyridin-4-yl)methyl]azetidin-3-yl]amino)thieno[3,2-d]pyrimidin-4-yl]oxy]benzonitrile [Kang 2019]; 3,5-dimethyl-4-[[2-([1-[(pyridin-4-yl)methyl]piperidin-4-yl]amino)-5,6,7,8-tetrahydroquinazolin-4-yl]oxy]benzonitrile [Kang 2019]; 3,5-dimethyl-4-[[2-([1-[(pyridin-4-yl)methyl]piperidin-4-yl]amino)-5,7-dihydrofuro[3,4-d]pyrimidin-4-yl]oxy]benzonitrile [Kang 2019]; 3,5-dimethyl-4-[[2-([1-[(pyridin-4-yl)methyl]piperidin-4-yl]amino)-6,7-dihydro-5H-cyclopenta[d]pyrimidin-4-yl]oxy]benzonitrile [Kang 2019]; 3,5-dimethyl-4-[[2-([1-[(pyridin-4-yl)methyl]piperidin-4-yl]amino)-6,7-dihydrothieno[3,2-d]pyrimidin-4-yl]oxy]benzonitrile [Kang 2019]
Inhibitors (-) in Human immunodeficiency virus 1: 3,5-dimethyl-4-[[2-([8-[(pyridin-4-yl)methyl]-8-azabicyclo[3.2.1]octan-3-yl]amino)thieno[3,2-d]pyrimidin-4-yl]oxy]benzonitrile [Kang 2019]; 3-[(3-[[4-(4-cyano-2,6-dimethylphenoxy)thieno[3,2-d]pyrimidin-2-yl]amino]-8-azabicyclo[3.2.1]octan-8-yl)methyl]benzamide [Kang 2019]; 3-[(3-[[4-(4-cyano-2,6-dimethylphenoxy)thieno[3,2-d]pyrimidin-2-yl]amino]azetidin-1-yl)methyl]benzamide [Kang 2019]; 3-[(4-[[4-(4-cyano-2,6-dimethylphenoxy)-5,6,7,8-tetrahydroquinazolin-2-yl]amino]piperidin-1-yl)methyl]benzamide [Kang 2019]; 3-[(4-[[4-(4-cyano-2,6-dimethylphenoxy)-5,7-dihydrofuro[3,4-d]pyrimidin-2-yl]amino]piperidin-1-yl)methyl]benzamide [Kang 2019]; 3-[(4-[[4-(4-cyano-2,6-dimethylphenoxy)-6,7-dihydro-5H-cyclopenta[d]pyrimidin-2-yl]amino]piperidin-1-yl)methyl]benzamide [Kang 2019]; 3-[(4-[[4-(4-cyano-2,6-dimethylphenoxy)-6,7-dihydrothieno[3,2-d]pyrimidin-2-yl]amino]piperidin-1-yl)methyl]benzamide [Kang 2019]; 3-[(4-[[4-(4-cyano-2,6-dimethylphenoxy)-7,8-dihydro-6H-thiopyrano[3,2-d]pyrimidin-2-yl]amino]piperidin-1-yl)methyl]benzamide [Kang 2019]; 3-[(4-[[4-(4-cyano-2,6-dimethylphenoxy)thieno[3,2-d]pyrimidin-2-yl]amino]azepan-1-yl)methyl]benzamide [Kang 2019]; 3-[[(3R)-3-[[4-(4-cyano-2,6-dimethylphenoxy)thieno[3,2-d]pyrimidin-2-yl]amino]pyrrolidin-1-yl]methyl]benzamide (exceptionally potent against a wide range of HIV-1 strains carrying single NNRTI-resistant mutations. Favorable pharmacokinetic properties with an oral bioavailability of 30.96% and a half-life of 11.1 h.Ppromising anti-HIV-1 drug candidate with potent antiviral activities and desirable drug-like properties.) [Kang 2019]; 3-[[(3S)-3-[[4-(4-cyano-2,6-dimethylphenoxy)thieno[3,2-d]pyrimidin-2-yl]amino]pyrrolidin-1-yl]methyl]benzamide [Kang 2019]; 4-((4-((4-(4-cyano-2,6-dimethylphenoxy)-5,7-dihydrofuro-[3,4-d]pyrimidin-2-yl)amino)piperidin-1-yl)methyl)benzamide [Kang 2019]; 4-([2-[(1-[[4-(methanesulfonyl)phenyl]methyl]-1,2,3,4-tetrahydropyridin-4-yl)amino]-5,7-dihydrothieno[3,4-d]pyrimidin-4-yl]oxy)-3,5-dimethylbenzonitrile [Kang 2019]; 4-([2-[(1-[[4-(methanesulfonyl)phenyl]methyl]azepan-4-yl)amino]thieno[3,2-d]pyrimidin-4-yl]oxy)-3,5-dimethylbenzonitrile [Kang 2019]; 4-([2-[(1-[[4-(methanesulfonyl)phenyl]methyl]azetidin-3-yl)amino]thieno[3,2-d]pyrimidin-4-yl]oxy)-3,5-dimethylbenzonitrile [Kang 2019]; 4-([2-[(1-[[4-(methanesulfonyl)phenyl]methyl]piperidin-4-yl)amino]-5,6,7,8-tetrahydroquinazolin-4-yl]oxy)-3,5-dimethylbenzonitrile [Kang 2019]; 4-([2-[(1-[[4-(methanesulfonyl)phenyl]methyl]piperidin-4-yl)amino]-5,7-dihydrofuro[3,4-d]pyrimidin-4-yl]oxy)-3,5-dimethylbenzonitrile [Kang 2019]

References:
[El Safadi 2007] El Safadi, Y.; Vivet-Boudou, V.; Marquet, R. HIV-1 reverse transcriptase inhibitors (2007), Appl. Microbiol. Biotechnol., 75, 723-737.
[Hang 2007] Hang, J.Q.; Li, Y.; Yang, Y.; Cammack, N.; Mirzadegan, T.; Klumpp, K. Substrate-dependent inhibition or stimulation of HIV RNase H activity by non-nucleoside reverse transcriptase inhibitors (NNRTIs) (2007), Biochem. Biophys. Res. Commun., 352, 341-350.
[Nissley 2007] Nissley, D.V.; Radzio, J.; Ambrose, Z.; Sheen, C.W.; Hamamouch, N.; Moore, K.L.; Tachedjian, G.; Sluis-Cremer, N. Characterization of novel non-nucleoside reverse transcriptase (RT) inhibitor resistance mutations at residues 132 and 135 in the 51 kDa subunit of HIV-1 RT (2007), Biochem. J., 404, 151-157.
[Held 2006] Held, D.M.; Kissel, J.D.; Saran, D.; Michalowski, D.; Burke, D.H. Differential susceptibility of HIV-1 reverse transcriptase to inhibition by RNA aptamers in enzymatic reactions monitoring specific steps during genome replication (2006), J. Biol. Chem., 281, 25712-25722.
[Herschhorn 2007] Herschhorn, A.; Lerman, L.; Weitman, M.; Gleenberg, I.O.; Nudelman, A.; Hizi, A. De novo parallel design, synthesis and evaluation of inhibitors against the reverse transcriptase of human immunodeficiency virus type-1 and drug-resistant variants (2007), J. Med. Chem., 50, 2370-2384.
[Arora 2008] Arora, S.K.; Gupta, S.; Toor, J.S.; Singla, A. Drug resistance-associated genotypic alterations in the pol gene of HIV type 1 isolates in ART-naive individuals in North India (2008), AIDS Res. Hum. Retroviruses, 24, 125-130.
[Affandi 2008] Affandi, J.S.; Price, P.; Imran, D.; Yunihastuti, E.; Djauzi, S.; Cherry, C.L. Can we predict neuropathy risk before stavudine prescription in a resource-limited setting? (2008), AIDS Res. Hum. Retroviruses, 24, 1281-1284.
[Aquino-Garcia 2008] Aquino-Garcia, S.I.; Rivas, M.A.; Ceballos-Salobrena, A.; Acosta-Gio, A.E.; Gaitan-Cepeda, L.A. Short communication: oral lesions in HIV/AIDS patients undergoing HAART including efavirenz (2008), AIDS Res. Hum. Retroviruses, 24, 815-820.
[Artan 2008] Artan, M.; Li, Y.; Karadeniz, F.; Lee, S.H.; Kim, M.M.; Kim, S.K. Anti-HIV-1 activity of phloroglucinol derivative, 6,6-bieckol, from Ecklonia cava (2008), Bioorg. Med. Chem., 16, 7921-7926.
[Boojamra 2008] Boojamra, C.G.; Mackman, R.L.; Markevitch, D.Y.; Prasad, V.; Ray, A.S.; Douglas, J.; Grant, D.; Kim, C.U.; Cihlar, T. Synthesis and anti-HIV activity of GS-9148 (2-Fd4AP), a novel nucleoside phosphonate HIV reverse transcriptase inhibitor (2008), Bioorg. Med. Chem. Lett., 18, 1120-1123.
[Antunes 2008] Antunes, A.M.; Duarte, M.P.; Santos, P.P.; Gamboa da Costa, G.; Heinze, T.M.; Beland, F.A.; Marques, M.M. Synthesis and characterization of DNA adducts from the HIV reverse transcriptase inhibitor nevirapine (2008), Chem. Res. Toxicol., 21, 1443-1456.
[Anderson 2008a] Anderson, A.M.; Lennox, J.L. Antiretroviral therapy: when to start and which drugs to use (2008), Curr. Infect. Dis. Rep., 10, 332-339.
[Borras-Blasco 2008] Borras-Blasco, J.; Navarro-Ruiz, A.; Borras, C.; Castera, E. Adverse cutaneous reactions associated with the newest antiretroviral drugs in patients with human immunodeficiency virus infection (2008), J. Antimicrob. Chemother., 62, 879-888.
[Almerico 2008] Almerico, A.M.; Tutone, M.; Lauria, A. Docking and multivariate methods to explore HIV-1 drug-resistance: a comparative analysis (2008), J. Comput. Aided Mol. Des., 22, 287-297.
[Anderson 2008b] Anderson, J.L.; Campbell, E.M.; Figueiredo, A.; Hope, T.J. Heat shock perturbs TRIM5alpha restriction of human immunodeficiency virus type 1 (2008), J. Virol., 82, 2575-2579.
[Bauman 2008] Bauman, J.D.; Das, K.; Ho, W.C.; Baweja, M.; Himmel, D.M.; Clark, A.D.; Oren, D.A.; Boyer, P.L.; Hughes, S.H.; Shatkin, A.J.; Arnold, E. Crystal engineering of HIV-1 reverse transcriptase for structure-based drug design (2008), Nucleic Acids Res., 36, 5083-5092.
[Lee 2008] Lee, J.S.; Hattori, M.; Kim, J. Inhibition of HIV-1 protease and RNase H of HIV-1 reverse transcriptase activities by long chain phenols from the sarcotestas of Ginkgo biloba (2008), Planta Med., 74, 532-534.
[Esposito 2011] Esposito, F.; Kharlamova, T.; Distinto, S.; Zinzula, L.; Cheng, Y.C.; Dutschman, G.; Floris, G.; Markt, P.; Corona, A.; Tramontano, E. Alizarine derivatives as new dual inhibitors of the HIV-1 reverse transcriptase-associated DNA polymerase and RNase H activities effective also on the RNase H activity of non-nucleoside resistant reverse transcriptases (2011), FEBS J., 278, 1444-1457.
[Ma 2013] Ma, X.; Liu, D.; Tang, H.; Wang, Y.; Wu, T.; Li, Y.; Yang, J.; Yang, J.; Sun, S.; Zhang, F. Purification and characterization of a novel antifungal protein with antiproliferation and anti-HIV-1 reverse transcriptase activities from Peganum harmala seeds (2013), Acta Biochim. Biophys. Sin. (Shanghai), 45, 87-94.
[Kim 2012] Kim, J.; Wang, L.; Li, Y.; Becnel, K.D.; Frey, K.M.; Garforth, S.J.; Prasad, V.R.; Schinazi, R.F.; Liotta, D.C.; Anderson, K.S. Pre-steady state kinetic analysis of cyclobutyl derivatives of 2-deoxyadenosine 5-triphosphate as inhibitors of HIV-1 reverse transcriptase (2012), Bioorg. Med. Chem. Lett., 22, 4064-4067.
[Agarwal 2012] Agarwal, H.K.; Buckheit, K.W.; Buckheit, R.W.; Parang, K. Synthesis and anti-HIV activities of symmetrical dicarboxylate esters of dinucleoside reverse transcriptase inhibitors (2012), Bioorg. Med. Chem. Lett., 22, 5451-5454.
[Kirby 2011] Kirby, K.A.; Singh, K.; Michailidis, E.; Marchand, B.; Kodama, E.N.; Ashida, N.; Mitsuya, H.; Parniak, M.A.; Sarafianos, S.G. The sugar ring conformation of 4-ethynyl-2-fluoro-2-deoxyadenosine and its recognition by the polymerase active site of HIV reverse transcriptase (2011), Cell. Mol. Biol. (Noisy-le-grand), 57, 40-46.
[Kennedy 2010] Kennedy, E.M.; Gavegnano, C.; Nguyen, L.; Slater, R.; Lucas, A.; Fromentin, E.; Schinazi, R.F.; Kim, B. Ribonucleoside triphosphates as substrate of human immunodeficiency virus type 1 reverse transcriptase in human macrophages (2010), J. Biol. Chem., 285, 39380-39391.
[Kennedy-Smith 2010] Kennedy-Smith, J.; Arora, N.; Billedeau, J.; Fretland, J.; Hang, J.; Heilek, G.; Harris, S.; Hirschfeld, D.; Javanbakht, H.; Li, Y.; Liang, W.; Roetz, R.; Smith, M.; Su, G.; Suh, J.; Villasenor, A.; Wu, J.; Yasuda, D.; Klumpp, K.; Sweeney, Z. Synthesis and biological activity of new pyridone diaryl ether non-nucleoside inhibitors of HIV-1 reverse transcriptase (2010), MedChemComm, 1, 79-83.
[Cheng 2011] Cheng, P.; Gu, Q.; Liu, W.; Zou, J.F.; Ou, Y.Y.; Luo, Z.Y.; Zeng, J.G. Synthesis of quinolin-2-one alkaloid derivatives and their inhibitory activities against HIV-1 reverse transcriptase (2011), Molecules, 16, 7649-7661.
[Herman 2012] Herman, B.D.; Schinazi, R.F.; Zhang, H.W.; Nettles, J.H.; Stanton, R.; Detorio, M.; Obikhod, A.; Pradere, U.; Coats, S.J.; Mellors, J.W.; Sluis-Cremer, N. Substrate mimicry: HIV-1 reverse transcriptase recognizes 6-modified-3'-azido-2',3'-dideoxyguanosine-5'-triphosphates as adenosine analogs (2012), Nucleic Acids Res., 40, 381-390.
[Xu 2010] Xu, H.T.; Quan, Y.; Asahchop, E.; Oliveira, M.; Moisi, D.; Wainberg, M.A. Comparative biochemical analysis of recombinant reverse transcriptase enzymes of HIV-1 subtype B and subtype C (2010), Retrovirology, 7, 80.
[Muchiri 2013] Muchiri, J.M.; Li, D.; Dykes, C.; Bambara, R.A. Efavirenz stimulates HIV-1 reverse transcriptase RNase H activity by a mechanism involving increased substrate binding and secondary cleavage activity (2013), Biochemistry, 52, 4981-4990.
[Rajotte 2013] Rajotte, D.; Tremblay, S.; Pelletier, A.; Salois, P.; Bourgon, L.; Coulombe, R.; Mason, S.; Lamorte, L.; Sturino, C.F.; Bethell, R. Identification and characterization of a novel HIV-1 nucleotide-competing reverse transcriptase inhibitor series (2013), Antimicrob. Agents Chemother., 57, 2712-2718.
[Herman 2013] Herman, B.D.; Sluis-Cremer, N. Transient kinetic analyses of the ribonuclease H cleavage activity of HIV-1 reverse transcriptase in complex with efavirenz and/or a beta-thujaplicinol analogue (2013), Biochem. J., 455, 179-184.
[Lee 2015] Lee, W.G.; Frey, K.M.; Gallardo-Macias, R.; Spasov, K.A.; Chan, A.H.; Anderson, K.S.; Jorgensen, W.L. Discovery and crystallography of bicyclic arylaminoazines as potent inhibitors of HIV-1 reverse transcriptase (2015), Bioorg. Med. Chem. Lett., 25, 4824-4827.
[Chaves Valadao 2015] Chaves Valadao, A.L.; Abreu, C.M.; Dias, J.Z.; Arantes, P.; Verli, H.; Tanuri, A.; de Aguiar, R.S. Natural plant alkaloid (emetine) inhibits HIV-1 replication by interfering with reverse transcriptase activity (2015), Molecules, 20, 11474-11489.
[Stanton 2016] Stanton, R.A.; Lu, X.; Detorio, M.; Montero, C.; Hammond, E.T.; Ehteshami, M.; Domaoal, R.A.; Nettles, J.H.; Feraud, M.; Schinazi, R.F. Discovery, characterization, and lead optimization of 7-azaindole non-nucleoside HIV-1 reverse transcriptase inhibitors (2016), Bioorg. Med. Chem. Lett., 26, 4101-4105 .
[Kang 2019] Kang, D.; Zhang, H.; Wang, Z.; Zhao, T.; Ginex, T.; Luque, F.J.; Yang, Y.; Wu, G.; Feng, D.; Wei, F.; Zhang, J.; De Clercq, E.; Pannecouque, C.; Chen, C.H.; Lee, K.H.; Murugan, N.A.; Steitz, T.A.; Zhan, P.; Liu, X. Identification of dihydrofuro[3,4-d]pyrimidine derivatives as novel HIV-1 non-nucleoside reverse transcriptase inhibitors with promising antiviral activities and desirable physicochemical properties (2019), J. Med. Chem., 62, 1484-1501 .